HELZ2 (peroxisomal proliferator-activated receptor A interacting complex 285)
Signalling relations curated in SPIKE. Organism: Homo sapiens.

Interacts with: PPARG [PMID 12189208]